LexA regulon
Geobacter metallireducens GS-15, RegPrecise 3

Biological process: SOS response
Effector: DNA damage
Regulator family: LexA
Regulator locus tag: Gmet_1439
Regulog: LexA - Desulfuromonadales
Regulator type: Transcription factor
Regulation mode: repressor
Size: 3 genes in 1 operons
Method: comparative genomics reconstruction; positions are relative to the first gene's start codon

Regulated operons:
- lexA-Gmet_1440-dinB. Site: GGTTGGCACATGTGAACC at -35 (score 5.4). Genes: lexA (Gmet_1439): SOS-response repressor and protease LexA (EC 3.4.21.88); Gmet_1440: Conserved hypothetical protein; dinB (Gmet_1441): DNA polymerase IV (EC 2.7.7.7).
